cAMP signaling pathway in Mtb
Cyclic nucleotide signaling in Mycobacterium tuberculosis: an expanding repertoire. Richard M Johnson, et al. Pathog Dis. 2018 Jul;76(5):fty048. PMC6693379, F2

cAMP signaling pathway in Mtb. cAMP signaling in Mtb is complex, involving up to 16 ACs, 10 of which have been biochemically shown to produce cAMP shown here. Rv1264, Rv1647, Rv2212, Rv1319c and Rv1625c are activated by known signals, including pH, fatty acids, protein-protein interactions and small molecules. The other five enzymes with confirmed AC activity have not been associated with specific signals. Mtb produces high levels of cAMP upon macrophage infection, growth on propionate or exposure to heat stress; however, the specific signals and ACs responsible are not known. Mtb can control the level of cAMP available in the cytoplasm by regulation of synthesis, hydrolysis via the Rv0805 PDE, secretion outside of the cell and by Rv1636 binding. There are 10 proteins with cNT-binding domains (CNBs), only Rv3676 (CRPMT), Rv1675c (Cmr) and Rv0998 (MtPat) have been characterized. CRPMT and Cmr are DNA-binding transcription factors (TF) that regulate mycobacterial gene expression, while MtPat is a lysine acetyl transferase that is activated by cAMP to inactivate downstream protein substrates.
